Androgen regulation of epithelial–mesenchymal transition in prostate tumorigenesis
Androgen regulation of epithelial–mesenchymal transition in prostate tumorigenesis. Emily A Matuszak, et al. Expert Rev Endocrinol Metab. ;6(3):469-482. PMC3648215, F1

Reawakening of the epithelial–mesenchymal transition (EMT) program in prostate cancer epithelial cells engages signaling interactions among different growth factor pathways and the AR signaling axis. Individual components associated with each signaling cascade are color-coordinated. Major signaling pathways are shown, including the Wnt/β-catenin pathway (yellow), genomic and nongenomic androgen/AR signaling pathway (blue), cytokines grouped for simplicity (pink), and the TGF-β pathway (green). EMT-associated transcription factors relevant to prostate tumorigenesis via EMT regulation are shown in red. The signaling cascades converge on the EMT-associated transcription factors to control their activities. Activation of Twist, Snail and/or the ZEB factors leads to the initiation of EMT-associated gene transcription, which allows for mesenchymal gene expression. E-cadherin is silenced by the EMT-associated transcription factors. The loss of E-cadherin from the cell membrane is a hallmark of EMT-induction, which allows β-catenin to relocalize to the cytosol where it interacts with AR and key EMT transcription factors. TGF-β signaling produces Smad-mediated responses, as well as Smad-independent phosphorylation of Par6. In response to TGF-β and/or androgens, Smads can interact with the AR, Snail, ZEB factors and Twist towards EMT activation. Other growth factor pathways can crosstalk with the AR and EMT transcription factors to trigger a mesenchymal gene-expression pattern.AR: Androgen receptor; LEF1: Lymphoid enhancer binding factor 1; P: Phosphorylation; RhoA: Ras homolog gene family member A; TCF: T-cell factor; ZEB: Zinc finger E-box-binding homeobox 1; ZO-1: Zona occludens 1.

Possible Homo sapiens genes, matched automatically to the figure's text: CDH1, CTNNB1, RHOA, AR, LEF1
